# VIPR2
Organism: Homo sapiens
Identifier: P41587
Protein name: Vasoactive intestinal polypeptide receptor 2

Regulation collected from pathway and interaction resources:
- VIP (VIP peptides) activates VIPR2 [CellCall, CellChatDB, CellPhoneDB, CellTalkDB, Cui2007, Fantom5, Guide2Pharma, HPMR, HPRD, Ramilowski2015, STRING, Wang, connectomeDB2020, iTALK, scConnect; PMID 16930633, 10570056, 10801840, 11931347, 12220741, 12488235, 8146174, 9152366, 9437714, 9454823, 9726637, 9928018]
- ADCYAP1 (Pituitary adenylate cyclase-activating polypeptide) activates VIPR2 [CellCall, CellPhoneDB, CellTalkDB, EMBRACE, Fantom5, Guide2Pharma, HINT, HPRD, ICELLNET, Ramilowski2015, connectomeDB2020, iTALK, scConnect; PMID 11931347, 11978642, 16930633, 8146174, 9928018, 12488235, 35477937]
- GHRH (Somatoliberin) acts on VIPR2 [CellChatDB, Cellinker; PMID 10655511]
- SCT (Secretin) acts on VIPR2 [CellPhoneDB, CellTalkDB, Fantom5, Ramilowski2015, connectomeDB2020, iTALK, talklr; PMID 9437714]
- VEGFC (Vascular endothelial growth factor C) activates VIPR2 [EMBRACE, Fantom5, HPMR, Ramilowski2015, Wang, connectomeDB2020, iTALK; PMID 12881528]
- AR (Androgen receptor) regulates transcription of VIPR2 [HTRIdb; PMID 20610535]

Intercellular roles and location: cell surface, extracellular, plasma membrane, plasma membrane transmembrane, receptor, transmembrane